Kalrn (MGI:MGI:2685385)
GO-CAM causal activity model. Organism: Mus musculus.

Annotated activities:
- PR:000045532 has guanyl-nucleotide exchange factor activity; input Rac1; occurs in aortic smooth muscle cell [PMID 23288169]
- PR:000045531 acts causally upstream of or within behavioral response to formalin induced pain (occurs in spinal cord dorsal horn) [PMID 25865668]
- Kalrn acts causally upstream of or within negative regulation of growth hormone secretion (occurs in pituitary gland cell) [PMID 23116210]
- Kalrn acts causally upstream of or within lactation [PMID 23116210]
- PR:000045531 acts causally upstream of or within behavioral response to cocaine [PMID 21880917]
- PR:000045531 acts causally upstream of or within regulation of neuronal synaptic plasticity (occurs in spinal cord dorsal horn) [PMID 25865668]
- PR:000045531 acts causally upstream of or within behavioral fear response [PMID 19020030]
- PR:000045531 acts causally upstream of or within positive regulation of dendritic spine development (occurs in spinal cord dorsal horn; occurs in motor neuron) [PMID 25865668]
- PR:000045532 acts causally upstream of or within Rho protein signal transduction (occurs in aortic smooth muscle cell; input Rac1) [PMID 23288169]
- Kalrn acts causally upstream of or within positive regulation of GTPase activity (occurs in cerebral cortex; input Rac1) [PMID 19625617]
- Kalrn acts causally upstream of or within maternal behavior [PMID 23116210]
- PR:000045532 acts causally upstream of or within smooth muscle cell migration (occurs in aortic smooth muscle cell; input Rac1) [PMID 23288169]
- Kalrn acts causally upstream of or within maternal process involved in parturition [PMID 23116210]
- Kalrn acts causally upstream of or within neuromuscular junction development [PMID 23116210]
- PR:000045531 acts causally upstream of or within regulation of synaptic transmission, glutamatergic (occurs in pyramidal neuron; occurs in brain) [PMID 21880917]
- PR:000045531 acts causally upstream of or within response to mechanical stimulus (occurs in spinal cord dorsal horn) [PMID 25865668]
- PR:000045531 acts causally upstream of or within positive regulation of dendritic spine development (occurs in spinal cord dorsal horn) [PMID 25865668]
- Kalrn acts causally upstream of or within positive regulation of dendritic spine morphogenesis (occurs in frontal cortex; occurs in pyramidal neuron) [PMID 19625617]
- Kalrn acts causally upstream of or within positive regulation of dendritic spine morphogenesis (occurs in pyramidal neuron) [PMID 19625617]
- Kalrn acts causally upstream of or within habituation [PMID 23116210]
- Kalrn acts causally upstream of or within memory [PMID 19625617]
- PR:000045531 acts causally upstream of or within positive regulation of long-term synaptic potentiation (occurs in spinal cord dorsal horn) [PMID 25865668]
- PR:000045531 acts causally upstream of or within positive regulation of dendritic spine development (occurs in CA1 pyramidal cell layer; occurs in pyramidal neuron) [PMID 19020030]
- Kalrn acts causally upstream of or within adult locomotory behavior [PMID 23116210]
- PR:000045532 acts causally upstream of or within smooth muscle cell proliferation (occurs in aortic smooth muscle cell; input Rac1) [PMID 23288169]
- Kalrn acts causally upstream of or within social behavior [PMID 19625617]
- PR:000045531 acts causally upstream of or within regulation of protein localization to plasma membrane (occurs in brain; occurs in pyramidal neuron) [PMID 21880917]
- PR:000045531 has protein binding; input Grin2b; occurs in brain [PMID 21880917]
- Kalrn has protein binding; input Mapkapk5 [PMID 22508986]
Other statements:
- PR:000045531 (located in postsynaptic density (part of brain)) [PMID 21880917]
- PR:000045531 (located in postsynaptic density (part of cerebral cortex; part of hippocampal neuron)) [PMID 19020030]